methylumbelliferyl-acetate deacetylase
EC 3.1.1.56
Class: Hydrolases > Acting on ester bonds > Carboxylic-ester hydrolases
Systematic name: 4-methylumbelliferyl-acetate acylhydrolase
Also called: esterase D

Reaction:
- 4-methylumbelliferyl acetate + H2O = 4-methylumbelliferone + acetate

Reactions in KEGG:
- 4-Methylumbelliferyl acetate + H2O <=> 4-Methylumbelliferone + Acetate (R04141)

Substrates:
- 4-methylumbelliferyl acetate; H2O

Products:
- 4-methylumbelliferone; acetate

Comment:
- Acts on short-chain acyl esters of 4-methylumbelliferone, but not on naphthyl, indoxyl or thiocholine esters.

Orthologs:
- carboxylesterase 2 (CES2, K03927): human CES2

History:
- EC 3.1.1.56 created 1986

References:
- Hopkinson DA et al. Esterase D: a new human polymorphism. Ann Hum Genet 37:119-37 (1973) PMID:4768551
